An enzyme

Name of this enzyme: Deleted entry
EC 3.4.21.40
Class: Hydrolases > Acting on peptide bonds (peptidases) > Serine endopeptidases

## Comment
Deleted entry: submandibular proteinase A

## History
EC 3.4.21.40 created 1981, deleted 1992
